MNXR184554: alkylglycerol monooxygenase

Reaction: (6R)-L-erythro-5,6,7,8-tetrahydrobiopterin + a 1-O-alkyl-sn-glycerol + O2 = a 1-(1-hydroxyalkyl)-sn-glycerol + L-erythro-7,8-dihydrobiopterin + H2O
Not balanced or not checked.
Compounds:
- (6R)-L-erythro-5,6,7,8-tetrahydrobiopterin (MNXM1364259; chebi:59560), C9H15N5O3, charge 0, SMILES C[C@H](O)[C@H](O)[C@H]1CNC2=C(N1)C(=O)NC(N)=N2
- a 1-O-alkyl-sn-glycerol (MNXM728899; chebi:15850), C3H7O3*, charge 0, SMILES [*]OC[C@@H](O)CO
- O2 (MNXM735438; chebi:15379), O2, charge 0, SMILES O=O
- a 1-(1-hydroxyalkyl)-sn-glycerol (MNXM5414; chebi:73418), C4H9O4*, charge 0, SMILES [*]C(O)OC[C@@H](O)CO
- L-erythro-7,8-dihydrobiopterin (MNXM723641; chebi:43029), C9H13N5O3, charge 0, SMILES C[C@H](O)[C@H](O)C1=NC2=C(NC1)NC(N)=NC2=O
- H2O (WATER; mnx:WATER), H2O, charge 0, SMILES [H]O[H]
EC numbers: 1.14.16.5 (alkylglycerol monooxygenase)

The same reaction in each source database:
- ModelSEED rxn42339: O2 + Tetrahydrobiopterin + 1-Alkyl-sn-glycerol = H2O + 7,8-Dihydrobiopterin + 1-Hydroxyalkyl-sn-glycerol
